Curated chemical-gene interactions, Comparative Toxicogenomics Database
Organism: Rattus norvegicus

Interactions in context:
- the compound inhibits the reaction [Streptozocin results in decreased activity of CAT protein] (PMID 20643114)
- the compound inhibits the reaction [Streptozocin results in increased expression of IL1B protein] (PMID 20643114)
- the compound inhibits the reaction [Streptozocin results in increased expression of IL6 protein] (PMID 20643114)
- the compound inhibits the reaction [Streptozocin results in increased expression of RELA protein] (PMID 20643114)
- the compound inhibits the reaction [Streptozocin results in increased expression of TNF protein] (PMID 20643114)

Compound: pinitol (MeSH C021730)
